An enzyme

[Reaction]
  (1) (22S)-22-hydroxycampesterol + [reduced NADPH-hemoprotein reductase] + O2 = (22S)-22-hydroxycampest-4-en-3-one + [oxidized NADPH-hemoprotein reductase] + 2 H2O
  (2) 6-deoxoteasterone + [reduced NADPH-hemoprotein reductase] + O2 = 3-dehydro-6-deoxoteasterone + [oxidized NADPH-hemoprotein reductase] + 2 H2O

[Reactions in KEGG]
  22alpha-Hydroxy-campesterol + [Reduced NADPH---hemoprotein reductase] + Oxygen <=> (22S)-22-Hydroxycampest-4-en-3-one + [Oxidized NADPH---hemoprotein reductase] + 2 H2O (R07446)
  6-Deoxoteasterone + [Reduced NADPH---hemoprotein reductase] + Oxygen <=> 3-Dehydro-6-deoxoteasterone + [Oxidized NADPH---hemoprotein reductase] + 2 H2O (R12965)

[Substrates]
  (22S)-22-hydroxycampesterol; [reduced NADPH-hemoprotein reductase]; O2; 6-deoxoteasterone

[Products]
  (22S)-22-hydroxycampest-4-en-3-one; [oxidized NADPH-hemoprotein reductase]; H2O; 3-dehydro-6-deoxoteasterone

[Pathways]
  Brassinosteroid biosynthesis (map00905)
  Metabolic pathways (map01100)
  Biosynthesis of secondary metabolites (map01110)

This enzyme is 3beta,22alpha-dihydroxysteroid 3-dehydrogenase.
EC 1.14.19.79
Class: Oxidoreductases > Acting on paired donors, with incorporation or reduction of molecular oxygen > With oxidation of a pair of donors resulting in the reduction of O2 to two molecules of water
Systematic name: 3beta,22alpha-dihydroxysteroid,[reduced NADPH-hemoprotein reductase]:oxygen 3-oxidoreductase
Also called: CYP90A1 (gene name)

[Comment]
  This cytochrome P-450 (heme-thiolate) enzyme, characterized from the plant Arabidopsis thaliana, catalyses C-3 dehydrogenation of all 3beta-hydroxy brassinosteroid synthesis intermediates with 22-hydroxylated or 22,23-dihydroxylated side chains.

[Orthologs]
  3beta,22alpha-dihydroxysteroid 3-dehydrogenase (CYP90A1, CPD, K09588): Arabidopsis CPD

[History]
  EC 1.14.19.79 created 2022

[References]
  Ohnishi T et al. CYP90A1/CPD, a brassinosteroid biosynthetic cytochrome P450 of Arabidopsis, catalyzes C-3 oxidation. J Biol Chem 287:31551-60 (2012) PMID:22822057
